Organism: Homo sapiens
EC: 3.6.1.71, 3.6.1.72
Location: Nucleus; Nucleus; nucleolus; nucleoplasm
General function: Involved in catalytic activity
Specific function: DNA-binding protein involved in single-strand DNA break repair, double-strand DNA break repair and base excision repair. Resolves abortive DNA ligation intermediates formed either at base excision sites, or when DNA ligases attempt to repair non- ligatable breaks induced by reactive oxygen species. Catalyzes the release of adenylate groups covalently linked to 5'-phosphate termini, resulting in the production of 5'-phosphate termini that can be efficiently rejoined. Also able to hydrolyze adenosine 5'- monophosphoramidate (AMP-NH(2)) and diadenosine tetraphosphate (AppppA), but with lower catalytic activity

Associated metabolites
Phosphate

Gene Ontology
Component: intracellular; cell part
Function: cation binding; ion binding; metal ion binding; binding; catalytic activity; transition metal ion binding; zinc ion binding

References
PMID 14702039, PMID 15489334, PMID 15164053, PMID 17974005, PMID 15044383, PMID 14755728, PMID 15380105, PMID 11586299, PMID 11586300, PMID 16777843, PMID 16547001, PMID 16964241, PMID 17276982, PMID 12196655, PMID 12629250, PMID 14506070, PMID 15852392, PMID 15699391

Protein: Aprataxin (gene APTX, UniProt Q7Z2E3, HMDBP02369, locus 9p13.3); also called FHA-HIT, Forkhead-associated domain histidine triad-like protein